# Citreoviridin
KEGG compound C16766

Properties:
  Formula: C23H30O6
  Exact mass: 402.2042
  Mol weight: 402.4807

Classification:
  Natural toxins > Fungal toxins > Mycotoxins > Others

Cross-references:
  CAS: 25425-12-1
  PubChem: 96023290
  ChEBI: 80713
  NIKKAJI: J17.163H
